Curated chemical-gene interactions, Comparative Toxicogenomics Database
Organism: organism not stated

Effects on cell and tissue processes:
- the compound results in increased cell differentiation (PMID 11315990)
- the compound results in decreased cell population proliferation (PMID 11315990)

Compound: inecalcitol (MeSH C409043)
